Candidate Homo sapiens genes, from OCR of the figure and alias matching: JAK2, JAK3, JAK1, IL21, TYK2, IFNG
Candidate Mus musculus genes, from OCR of the figure and alias matching: Jak2, Stat3, Jak3, Jak1, Stat1, Il21, Stat2, Tyk2, Il20, Ifng

Caption: JAK-STAT signaling pathway.
Paper: The Interaction Between Autophagy and JAK/STAT3 Signaling Pathway in Tumors. Jiangyan Xu, et al. Front Genet. 2022;13:880359. PMC9086235, F1
Pathway figure: Interaction Between Autophagy and JAK/STAT3 Signaling Pathway in Tumors
